Pathway figure: Pathway for prostaglandin synthesis
Paper: The COXes of Danio: From mechanistic model to experimental therapeutics. Stephen M. Prescott, et al. Proc Natl Acad Sci U S A. 2002 Jul 9;99(14):9084-9086. PMC123094, F1

Caption: Pathway for prostaglandin synthesis. Arachidonic acid is found in membrane phospholipids in resting cells and is released as a free fatty acid by the action of phospholipase(s). It then can be a substrate for a variety of enzymes that catalyze the addition of oxygen, resulting in multiple products with diverse physiological actions. The free arachidonic acid itself has a variety of effects on intracellular signaling and can be recycled back to phospholipids. Cyclooxygenases –1 and –2 are the targets for NSAIDs and the specific COX-2 inhibitors.
